omega-agatoxin-Aa4b
Rattus norvegicus, Comparative Toxicogenomics Database, MeSH C083855

Interactions in context:
- omega-agatoxin-Aa4b inhibits the reaction [alpha-Amino-3-hydroxy-5-methyl-4-isoxazolepropionic Acid inhibits the reaction [Phencyclidine results in increased activity of CASP3 protein]] (PMID 24995437)

Effects on cell and tissue processes:
- omega-agatoxin-Aa4b inhibits the reaction [alpha-Amino-3-hydroxy-5-methyl-4-isoxazolepropionic Acid inhibits the reaction [Phencyclidine results in increased apoptotic process]], in Brain (PMID 24995437)
- omega-agatoxin-Aa4b inhibits the reaction [Baclofen results in decreased excitatory postsynaptic potential], in Suprachiasmatic Nucleus, Neurons (PMID 16709723)
- omega-agatoxin-Aa4b inhibits the reaction [Levetiracetam affects excitatory postsynaptic potential], in Brain (PMID 19888964)
